ASP8477
organism not stated, Comparative Toxicogenomics Database, MeSH C000632156

ASP8477 results in decreased activity of protein:
- FAAH, FAAH2 (PMID 29017758)
